A microbial biotransformation rule
Aerobic Likelihood: Likely
EAWAG-BBD Reaction(s):
- 2-Chloro-cis,cis-muconate ([O-]C(=O)\C=C/C=C(/Cl)C([O-])=O) => trans-4-Carboxymethylenebut-2-en-4-olide ([O-]C(=O)\C=C1/OC(=O)C=C1) + Cl-; catalysed by chloromuconate cycloisomerase (EC 5.5.1.7); reference: Hammer A, Hildenbrand T, Hoier H, Ngai KL, Schlomann M, Stezowski JJ. J Mol Biol (1993) 232(1): 305-7.
- 2,4-Dichloro-cis,cis-muconate ([O-]C(=O)\C=C(\Cl)/C=C(/Cl)C([O-])=O) => trans-2-Chlorodienelactone ([O-]C(=O)\C=C1/OC(=O)C(Cl)=C1) + Cl-; catalysed by dichloromuconate cycloisomerase (EC 5.5.1.11); reference: Ghosal D, You IS. Gene (1989) 83(2): 225-32.
- 2,5-Dichloro-cis,cis-muconate ([O-]C(=O)C(\Cl)=C/C=C(/Cl)C([O-])=O) => trans-2-Chlorodienelactone ([O-]C(=O)\C=C1/OC(=O)C(Cl)=C1) + Cl-; catalysed by chloromuconate cycloisomerase (EC 5.5.1.7); reference: Sommer C, Gorisch H. Arch Microbiol (1997) 167(6): 384-91.
Comments:
This rule is part of the intradiol ring cleavage super rule.
Similarities:
bt0098: cis,cis-Hexadienedioate --> Muconolactone derivative
bt0206: 3-Halo-cis,cis-muconate derivative --> cis-4-Carboxymethylenebut-2-en-4-olide derivative
Enzymes whose known reactions match this rule in silico (enviLink): chloromuconate cycloisomerase (EC 5.5.1.7).

Rule bt0181: 2-Halo-cis,cis-muconate -> trans-Dienelactone derivative.